domoic acid
Macaca fascicularis, Comparative Toxicogenomics Database, MeSH C012301

Domoic acid results in decreased expression of mRNA:
- ABCB11, ABCC4, ACTA2, ACVR1C, ADAM32, ADAP2, ADGB, ADORA2A, ADRA2C, AFF2, AGR3, AHNAK, ALDH1A3, ALOX15B, ANKRD62, ANKRD66, ANPEP, APLNR, ARHGAP18, ARHGAP28, ARHGAP36, ARHGEF5, ARMC3, ATP11C, AURKA, B3GNT5, BFSP1, BIK, BMP3, BNIP2, BSPRY, C5, C7, CA12, CA13, CA9, CACHD1, CARD10, CASQ1, CAVIN2, CCDC13, CCDC146, CCDC180, CCDC62, CCDC81, CCDC88C, CD36, CDC42BPG, CDH23, CDR2, CECR2, CELSR1, CEMIP, CES1, CFAP100, CFAP44, CFAP47, CFAP54, CFAP65, CFAP73, CFAP74, CFAP99, CFB, CFH, CHRNA9, CIMIP2C, CKMT2, CNMD, COCH, COL1A1, COL1A2, COL25A1, COL3A1, COL4A6, COL6A2, COLEC11, CPA4, CPZ, CR1, CRABP1, CRABP2, CYP1B1, DACH1, DCDC2, DDR2, DGKK, DIAPH2, DIRAS3, DKK2, DLEC1, DMGDH, DNAH11, DNAH12, DNAH3, DNAH5, DNAH9, DNAI2, DNALI1, DRAXIN, DRC1, DRC3, DRC7, DRD2, DRD3, DSP, ECM2, EDA, EFCAB12, EHF, ELOVL3, EMP1, ERBB4, ERI2, ESR1, EVC, FAM47E, FANK1, FBLN5, FGD3, FGD5, FHAD1, FLACC1, FN1, FNDC3B, FUOM, GABRE, GABRQ, GAS2L2, GINS2, GJB2, GJD3, GLIS3, GLRA2, GNRH1, GPC3, GPHA2, GPR101, GPR139, GPR4, GPR6, GPR75, GPR88, GPX2, GREB1L, GRIN2B, HGF, HNF1B, HRNR, HTR2C, HYDIN (PMID 36102641)
- IFI27L2, IGF2, IGFBP3, IGFBP4, IGFBP5, IL1R1, IQCD, IQUB, IRX2, IRX3, ITGBL1, ITIH2, JHY, KCNJ16, KCNN4, KIAA0825, KIF27, KLK10, LEPR, LHB, LIFR, LIX1, LOXL1, LRRC14B, LRRC71, LRRIQ1, LUM, LXN, LYPD1, LYPD3, MAGEL2, MALRD1, MGP, MLANA, MMP11, MOCOS, MOGAT2, MORN3, MROH2A, MX1, MYB, MYH11, MYOC, NDNF, NIBAN1, NIBAN2, NKX2-1, NME9, NPY2R, NR2F2, NRG1, NRP2, NUPR1, OCA2, OGN, OLFM4, OMD, OPRM1, OTOF, OTULINL, P2RX1, P2RY1, PAGE4, PATJ, PCDH11X, PCDHB5, PCOLCE, PDE10A, PDE11A, PDLIM4, PEG10, PENK, PHACTR2, PHYHD1, PI15, PIK3R5, PIRT, PLN, PMEL, PPIC, PPP1R1B, PRIMPOL, PROKR1, PROS1, PRR15L, PRR29, PTGES3L, PTGFR, RAG1, RARRES2, RASEF, RBMS3, RERG, RGS8, RGS9, RNF144A, ROPN1B, ROR2, RPE65, RPTN, RTP5, RXFP3, RXRG, SCARA5, SCN4B, SCTR, SDC1, SDR16C5, SERPINA5, SERPINB13, SERPIND1, SFRP2, SFRP4, SGCZ, SIX3, SIX4, SLC16A9, SLC22A2, SLC22A4, SLC26A2, SLC35D3, SLC44A3, SLC47A2, SLC5A5, SLC6A13, SLC6A20, SLC7A14, SLC7A2, SLCO5A1, SLN, SNAI3, SNTB1, SPEF2, SSTR1, ST6GALNAC1, ST6GALNAC2, STBD1, STC1, STEAP3, STK32B, STPG4, STRIP2, SV2C, SYNDIG1L, SYPL2, TAGLN2, TBC1D27P, TBL1X, TBX18, TBX19 (PMID 36102641)
- TCTEX1D1, TEKT1, TES, TGFBR3, TGM2, THSD4, TIGD4, TIMP1, TM4SF19, TMEM100, TMEM106B, TMEM182, TMEM215, TMEM254, TMEM255A, TNFAIP3, TNFRSF11B, TPBG, TRIM17, TRIM5, TRPM3, TSPAN6, TTLL6, TTLL9, TXNRD3, TYRP1, UTP15, VGLL3, WDR63, WNT6, XG, XIRP2, YBX3, ZCCHC12, ZIC1, ZIC2, ZIC5, ZMYND10, ZNF20, ZNF404, ZNF423, ZNF474, ZNF546, ZNF749 (PMID 36102641)

Domoic acid results in increased expression of mRNA:
- ABCA12, ABCC3, ADAMTS4, ADGRE1, ADRA1B, AFMID, AHRR, AIM2, AIRE, AKR1C3, ANK1, ANTXRL, APOC4, ARC, ARSA, AVP, B3GNT8, BHLHE40, BTBD8, CABP5, CACNA1F, CAPN3, CAPS2, CBLN3, CBY3, CCDC83, CCDC88B, CD300E, CDC42EP1, CDH24, CDKN2C, CDON, CEP63, CHI3L1, CHIT1, CHRNA4, CNDP1, COL11A2, COL23A1, COL5A3, COL9A3, CPB1, CPM, CPNE9, CRH, CTRL, CYP26A1, CYP2S1, DCHS2, DDX11, DHRS7C, DHRS9, DKK1, DRD5, DUSP2, DUSP6, DYSF, EFHD2, EGR1, EGR2, EGR4, ELMO3, EPOP, ERICH5, ETV4, ETV6, EXOC3L4, FAM178B, FAP, FLT4, FOS, FOSB, GAL3ST1, GGN, GJB1, GLP2R, GPR3, GPR62, GSG1L2, H1-2, HECW1, HHAT, HOXD1, HR, HRC, HS3ST2, HSD11B1, HTR2A, IDO1, IL1RAPL2, IL25, INSM2, IPCEF1, KCNIP4, KHDRBS2, KLK5, KLK6, KLKB1, KRT17, LGALS4, LGI3, LPAR2, LRRC38, LRRC66, LTB, MAB21L1, MAFB, MAG, MAL, MEF2C, MET, MLIP, MLXIPL, MOV10L1, MROH8, MYBPC2, MYBPC3, MYZAP, NCR3LG1, NEU4, NGEF, NKX6-2, NPAS4, NPBWR2, NR4A1, NR4A2, NUAK1, NXPH2, NXPH3, OPN1SW, OPN3, OVOL2, P2RX6, PCP4L1, PCSK1, PKD1L2, PKMYT1, PKP3, PLA2G4C, PLPP2, PRR22, PSPN, PTGS2, PTPRT, PVALB, RAB17, RAB44, RAMP3, RGS4, RGS6 (PMID 36102641)
- RHEBL1, RNF125, RPH3A, RXFP1, S1PR5, SATB1, SATB2, SCRT2, SDHC, SEC16B, SEMA7A, SEPTIN4, SEPTIN6, SHD, SIK1, SLC22A7, SLC45A3, SLC5A11, SPAG4, SPAG5, SPP1, SRPK3, STAC2, STX19, SULT2B1, SYTL2, TBX6, THEMIS2, TMEM132D, TMEM155, TMEM161A, TMEM225B, TMEM233, TNFAIP2, TNIP3, TOX, TRABD2A, TRIB1, TRIM29, TSHZ2, TSHZ3, TSPAN15, UBAP1L, USH1C, USP43, VIPR1, VSNL1, VWC2L, XKR5, ZNF285, ZNF488, ZP2 (PMID 36102641)
